Curated chemical-gene interactions, Comparative Toxicogenomics Database
Organism: Homo sapiens

The compound analog results in increased cleavage of protein:
- CASP8, MDM2 (PMID 25446499)

The compound analog results in decreased expression of protein:
- BCL2 (PMID 25446499)

Interactions in context:
- the compound analog binds to and results in decreased phosphorylation of CHEK2 protein (PMID 25446499)

Effects on cell and tissue processes:
- the compound analog results in increased positive regulation of apoptotic process, in MCF-7 Cells (PMID 25446499)
- the compound analog results in increased positive regulation of cell death, in Prostate, Cell Line, Tumor (PMID 25446499)
- the compound analog results in increased positive regulation of cell death, in HeLa Cells (PMID 25446499)
- the compound analog results in increased positive regulation of cell death, in HCT116 Cells (PMID 25446499)
- the compound analog results in increased positive regulation of cell death, in HEK293 Cells (PMID 25446499)
- the compound results in increased positive regulation of cell death, in Prostate, Cell Line, Tumor (PMID 25446499)
- the compound results in increased positive regulation of cell death, in HeLa Cells (PMID 25446499)
- the compound results in increased positive regulation of cell death, in HCT116 Cells (PMID 25446499)
- the compound results in increased positive regulation of cell death, in MCF-7 Cells (PMID 25446499)
- the compound results in increased positive regulation of cell death, in HEK293 Cells (PMID 25446499)
- the compound analog results in decreased positive regulation of G2/M transition of mitotic cell cycle, in MCF-7 Cells (PMID 25446499)
- the compound analog results in decreased positive regulation of microtubule polymerization, in MCF-7 Cells (PMID 25446499)
- the compound analog results in decreased positive regulation of protein kinase B signaling, in MCF-7 Cells (PMID 25446499)
- the compound analog results in increased positive regulation of reactive oxygen species biosynthetic process, in MCF-7 Cells (PMID 25446499)

Compound: 4'-demethyldesoxypodophyllotoxin (MeSH C508085)
